cucurbit(7)uril
Homo sapiens, Comparative Toxicogenomics Database, MeSH C456276

Effects on cell and tissue processes:
- cucurbit(7)uril results in decreased cellular metabolic process, in Neurons, Cell Line, Tumor (PMID 31794810)
- cucurbit(7)uril inhibits the reaction [bedaquiline affects regulation of heart rate], in Embryo, Nonmammalian (PMID 29258954)
